Text mining of the figure suggests these Homo sapiens genes: WIF1, FRZB, WNT1, WNT2, WNT2B, WNT3, WNT3A, WNT4, DKK1, DKK2, WNT6, WNT7A, WNT7B, WNT8A, WNT8B, WNT9A, WNT9B, WNT10B, WNT10A, WNT11, WNT16, DKK3, DKK4, KREMEN1, KREMEN2, LRP5, LRP6, FZD1, FZD2, FZD4, FZD5, FZD7, FZD8, FZD9, DVL1, APC, GSK3B, AXIN1, CTNNB1

Caption: Major elements of the canonical Wnt signaling pathway. Genes that encode membrane proteins are in squares, ligands in hexagons, and scaffolding proteins in rhomboids. All other genes are represented by circles. Lines ending in flat heads represent inhibition. Lines ending in arrowheads represent excitation. Arrowheads alone represent proteins that act together, such as coenzymes. Large boxes surround genes that act at the same step in the pathway. The expression of each gene in the ROP rats' retinae, relative to the RAR rats' retinae, is color-coded to the bar in the lower left. Bold borders around a gene indicate that it was significantly regulated (±0.77 log2).
Paper: Next Generation Sequencing Analysis of Gene Regulation in the Rat Model of Retinopathy of Prematurity. Rachel M. Griffith, et al. Doc Ophthalmol. ;127(1):13-31. PMC3775648, F1
Pathway figure: Major elements of the canonical Wnt signaling pathway
